Mazindol
Homo sapiens, Comparative Toxicogenomics Database, MeSH D008454

Mazindol binds to protein:
- SLC18A2 (PMID 7912402)

Interactions in context:
- Mazindol inhibits the reaction [[GDNF protein co-treated with Cyclic AMP] results in increased susceptibility to 1-Methyl-4-phenylpyridinium] (PMID 19647008)
- Butyrates inhibits the reaction [Mazindol inhibits the reaction [SLC6A3 protein results in increased uptake of Dopamine]] (PMID 17250655)
- Mazindol inhibits the reaction [SLC6A3 protein results in increased uptake of Dopamine] (PMID 17250655)
- [Mazindol results in decreased activity of SLC6A3 protein] which results in decreased susceptibility to 1-Methyl-4-phenylpyridinium (PMID 18206288)
- Mazindol binds to and results in decreased activity of SLC6A4 protein (PMID 16272152)

Effects on cell and tissue processes:
- Mazindol inhibits the reaction [1-Methyl-4-phenylpyridinium results in decreased cellular respiration], in Dopaminergic Neurons, Cell Line, Tumor, Mitochondria (PMID 24148766)
- Mazindol promotes the reaction [Cocaine results in increased regulation of blood pressure], in Cardiovascular System (PMID 8229755)
- Mazindol results in increased regulation of blood pressure, in Cardiovascular System (PMID 8229755)
- Mazindol promotes the reaction [Cocaine results in increased regulation of heart rate], in Cardiovascular System (PMID 8229755)
- Mazindol results in increased regulation of heart rate, in Cardiovascular System (PMID 8229755)
